Tetrahydrofolate interconversion in Methylobacillus flagellatus (strain ATCC 51484 / DSM 6875 / VKM B-1610 / KT)

Class: One-carbon metabolism

Member: Formate--tetrahydrofolate ligase, gene fhs (Mfla_2254), UniProt Q1GZ16, EC 6.3.4.3
  (6S)-5,6,7,8-tetrahydrofolate + formate + ATP = (6R)-10-formyltetrahydrofolate + ADP + phosphate [RHEA:20221]
  Evidence for the pathway: by sequence model
Member: Bifunctional protein FolD, gene folD (Mfla_0073), UniProt Q1GXE6, EC 1.5.1.5, 3.5.4.9
  (6R)-5,10-methylene-5,6,7,8-tetrahydrofolate + NADP(+) = (6R)-5,10-methenyltetrahydrofolate + NADPH [RHEA:22812]
  (6R)-5,10-methenyltetrahydrofolate + H2O = (6R)-10-formyltetrahydrofolate + H(+) [RHEA:23700]
  Evidence for the pathway: by sequence model
Member: Serine hydroxymethyltransferase, gene glyA (Mfla_1917), UniProt Q1H003, EC 2.1.2.1
  (6R)-5,10-methylene-5,6,7,8-tetrahydrofolate + glycine + H2O = (6S)-5,6,7,8-tetrahydrofolate + L-serine [RHEA:15481]
  Cofactors: pyridoxal 5'-phosphate
  Location: Cytoplasm
  Evidence for the pathway: by sequence model
